Cell type: Tip, shoot apex
Species: Zea_mays
Database: GreenCells
Tissue: shoot apex

Published markers (6):
- Zm00001d002982:  -; https://doi.org/10.1073%2Fpnas.2018788117
- Zm00001d035266:  -; https://doi.org/10.1073%2Fpnas.2018788117
- Zm00001d006351:  -; https://doi.org/10.1073%2Fpnas.2018788117
- Zm00001d007190:  -; https://doi.org/10.1073%2Fpnas.2018788117
- Zm00001d044327:  -; https://doi.org/10.1073%2Fpnas.2018788117
- Zm00001d028495:  -; https://doi.org/10.1073%2Fpnas.2018788117
